dTDP-3-acetamido-3,6-dideoxy-alpha-D-galactopyranose (cpd21389) in ModelSEED biochemistry

formula C18H27N3O15P2, charge -2, mass 589.0; SMILES CC(=O)N[C@H]1[C@@H](O)[C@@H](C)O[C@H](OP(=O)([O-])OP(=O)([O-])OC[C@H]2O[C@@H](n3cc(C)c(=O)[nH]c3=O)C[C@@H]2O)[C@@H]1O; InChIKey CWQDRZJUANNJKC-HYPDDMKDSA-L

Synonyms: dTDP-3-N-acetyl-alpha-D-fucosamine; dTDP-3-acetamido-3,6-dideoxy-alpha-D-galactose; dTDP-3-acetamido-3-deoxy-alpha-D-fucose; dTDP-3-acetamido-alpha-D-fucose; dTDP-D-Fuc3NAc; dTDP-Fuc3NAc

KEGG C20156; MetaCyc CPD-13828, CPD-15596; ChEBI 63676

Formed in:
- Acetyl-CoA + dTDP-3-amino-3,6-dideoxy-alpha-D-galactopyranose <=> CoA + H+ + dTDP-3-acetamido-3,6-dideoxy-alpha-D-galactopyranose (rxn16713, EC 2.3.1.197)
Consumed in:
- dTDP-3-acetamido-3,6-dideoxy-alpha-D-galactopyranose + alpha-L-Rha-(1->2)-alpha-L-Rha-(1->3)-beta-L-Rha-(1->4)-alpha-D-GlcNAc-PP-Und <=> H+ + dTDP + alpha-D-Fuc3NAc-(1->2)-alpha-L-Rha-(1->2)-alpha-L-Rha-(1->3)-beta-L-Rha-(1->4)-alpha-D-GlcNAc-PP-Und (rxn58286)
- dTDP-3-acetamido-3,6-dideoxy-alpha-D-galactopyranose + beta-D-Gal-(1->4)-alpha-D-Glc-(1->4)-alpha-D-GalNAc-(1->3)-alpha-D-GalNAc-PP-Und <=> H+ + dTDP + alpha-D-Fuc3NAc-(1->4)-beta-D-Gal-(1->4)-alpha-D-Glc-(1->4)-alpha-D-GalNAc-(1->3)-alpha-D-GalNAc-PP-Und (rxn60062)
- dTDP-3-acetamido-3,6-dideoxy-alpha-D-galactopyranose + alpha-D-Glc-(1->4)-alpha-D-GalNAc-(1->3)-alpha-D-GlcNAc-PP-undecaprenol <=> H+ + dTDP + beta-D-FucNAc-(1->6)-alpha-D-Glc-(1->4)-alpha-D-GalNAc-(1->3)-alpha-D-GlcNAc-PP-undecaprenol (rxn60610)